Curated chemical-gene interactions, Comparative Toxicogenomics Database
Organism: Homo sapiens

The compound results in decreased activity of protein:
- CYP1A1, CYP1B1 (PMID 33814510)
- CYP2C8, CYP3A4 (PMID 15304522)
- CYP2B6 (PMID 25656918)

The compound results in decreased expression of protein:
- BCHE (PMID 5801348)

Interactions in context:
- the compound inhibits the reaction [CYP2B6 protein results in increased hydroxylation of Bupropion] (PMID 25656918)
- Torsemide inhibits the reaction [the compound results in decreased activity of CYP2C8 protein] (PMID 15304522)
- the compound inhibits the reaction [MAOB protein results in increased chemical synthesis of 6-formylindolo(3,2-b)carbazole] (PMID 26686552)
- the compound inhibits the reaction [SLC22A2 protein results in increased uptake of 4-(4-dimethylaminostyryl)-1-methylpyridinium] (PMID 21599003)

Effects on cell and tissue processes:
- the compound results in decreased regulation of blood pressure, in Cardiovascular System (PMID 7042699)
- the compound results in decreased regulation of heart rate, in Cardiovascular System (PMID 7042699)
- the compound results in decreased regulation of heart rate, in Heart (PMID 3680604)

Compound: Phenelzine (MeSH D010624)
